Pathway figure: Proposed model for Hsp70-mediated modulation of ASyn aggregation
Paper: Chaperone proteostasis in Parkinson's disease: stabilization of the Hsp70/α-synuclein complex by Hip. Cintia Roodveldt, et al. EMBO J. 2009 Dec 2;28(23):3758-3770. PMC2790486, F6

Caption: Proposed model for Hsp70-mediated modulation of αSyn aggregation. As Hsp70 cycles through the different nucleotide states sampling different conformations, it is able to inhibit αSyn aggregation by maintaining αSyn in a soluble conformation with low cytotoxicity (centre of cartoon). Depending on the nucleotide environment, there are different scenarios: (I) nucleotide-free Hsp70/αSyn forms a loose complex, which does not affect the solubility of Hsp70, and gives rise to disordered, soluble αSyn oligomers of moderate toxicity (left); (II) the compact ADP-Hsp70/αSyn complex, on the other hand, may lead to the co-aggregation of Hsp70 with αSyn, depleting the chaperone from solution, and allowing αSyn fibrils to form rapidly, a process that populates intermediates with high cytotoxicity (right). The co-chaperone Hip, on binding to the ATPase domain of Hsp70 in the ADP-state, could stabilize the ADP-Hsp70 complex and maintain Hsp70 in solution, hence inhibiting the pathway towards αSyn fibril formation. The denomination of ‘loose' and ‘compact' complex originates from the determination of a set of FRET-derived intermolecular distances for the Hsp70/αSyn interaction in the absence and presence of ADP, respectively (see and ).
